Regulated operon: guaA
Organism: Bacillus subtilis 168
Source: DBTBS 4.1

Genes
Genes Synonyms Direction Genome position Function COG ID
guaA guaB + 692740..694281 COG0519F

Operon evidence: Genome analysis
Reference: Mantsala P & Zalkin H (1992)

Promoters

Binding factor Regulation Location Absolute position Binding seq.(cis-element) Experimental evidence
SigA Promoter -46:+18 692563..692626 AGAAGATGGTCTTGACCGCTTATCGACGTGTTGTTAGAATTAGTGAATATTATCGGAGTCTGGG Mantsala P, et al. (1992): PE

Terminator

Terminator sequence Absolute position Position from stop codon Free energy [kcal/mol] Downstream of
CCTTGCCAAAGAGGGCGGAGCGAGCTTCATATCTGTCCTCGTTTTTTTCTGTGTCA
          >>>>>>>>>>>>>   <<<<<<<<<<<<<<
692665..692694
-1616..-1587
-17.8
guaA
GGAAACCATCTTTTTGGCAATTTTGCCGGGAAGATGGTTTTATTTGTTTATT
     >>>>>>>>>>>>>>    <<<<<<<<<<<<<<
694299..694330
18..49
-24.1
guaA
